Organism: Mus musculus
Assembly: Heteropentamer

Components:
- Gabrg2 (Gamma-aminobutyric acid receptor subunit gamma-2, UniProt P22723), 1 copy
- Gabra3 (Gamma-aminobutyric acid receptor subunit alpha-3, UniProt P26049), 2 copies
- Gabrb3 (Gamma-aminobutyric acid receptor subunit beta-3, UniProt P63080), 2 copies

Ligands: Gamma-aminobutyric acid (CHEBI:16865)
Rhea reactions: RHEA:29823
Evidence: biological system reconstruction evidence based on orthology evidence used in manual assertion (ECO:0005544)
References: PMID 34417930, PMID 20038526, PMID 18790874

Complex: GABA-A receptor, alpha-3/beta-3/gamma-2
Complex Portal accession: CPX-2982
Also called: GABA-A receptor alpha3-beta3-gamma2; GABRA3-GABRB3-GABRG2 receptor; Gamma-aminobutyric acid (GABA-A) receptor; GABA-A (a3-b3-g2) receptor

Ligand-gated chloride channel which acts as the main driver of fast inhibitory neurotransmission in the nervous system. GABA (CHEBI:16865), the major inhibitory neurotransmitter in the vertebrate brain, mediates neuronal inhibition by binding to the GABA/benzodiazepine receptor and opening a chloride ion-selective pore. GABA-A receptors assemble in specific combinations of receptor subunits from a pool of nineteen in a cell-type specific manner, giving rise to receptors with distinct distributions and functions in both physiological and disease states. Their many allosteric sites, which bind compounds with anticonvulsant, anti-anxiety, analgesic, sedative and anaesthetic properties make GABA-A receptors attractive drug targets.

Properties: Receptor components comprise an extracellular domain (ECD) rich in beta-sheets, a transmembrane domain (TMD) consisting of four alpha helices, and two intracellular, unstructured loops; a short M1-2 and a longer M3-4 loop, connecting the alpha-helices. The ECDs harbor the sites for the natural agonist GABA and drugs, such as benzodiazepines, while the TMD hosts the binding site for allosteric modulators such as endogenous neurosteroids.

Gene Ontology: GABA-A receptor complex (GO:1902711); chloride channel activity (GO:0005254); GABA-A receptor activity (GO:0004890); benzodiazepine receptor activity (GO:0008503); gamma-aminobutyric acid signaling pathway (GO:0007214)